YMR272W-B (SGD:S000028696)
GO-CAM causal activity model. Organism: Saccharomyces cerevisiae S288C.

Annotated activities:
- YMR272W-B has no recorded biological process [GO_REF:0000015]
- YMR272W-B has no recorded molecular function [GO_REF:0000015]
Other statements:
- YMR272W-B (located in fungal-type vacuole) [PMID 26928762]